Three-Dimensional 3D Culture Models in Gynecological and Breast Cancer Research
Three-Dimensional 3D Culture Models in Gynecological and Breast Cancer Research. Yarely M. Salinas-Vera, et al. Front Oncol. 2022;12:826113. PMC9177953, F3

Molecular mechanisms activated in 3D culture systems. (A) 3D cultures of cervical cancer cells result in paclitaxel and doxorubicin chemoresistance through increased proliferation rate and overexpression of MMP-2 and 9. Zataria essential oil treatment inhibits cell proliferation in 3D cultures and induces apoptosis through activation of caspase 3. (B) 3D culture systems in ovarian cancer. The Multicellular Tumor Spheroids (MCTS) allow testing of drug and photodynamic therapies. The co-culture of MCTS with stromal cells and macrophages in combination with hydrogels as scaffold, allow to mimic the tumor microenvironment providing a model to test adhesion, invasion, proliferation processes as well as drug response. (C) 3D cultures systems in endometrial cancer. Doxorubicin treatment induces chemoresistance through activation of the MAPK pathway. Moreover, 3D cultures of endometrial cancer co-cultured with fibroblasts promote invasion through overexpression of MMPs. (D) 3D cultures systems in breast cancer. Spheroids of breast cancer cells exhibit cell-cell and extracellular cell-matrix interactions promoting drug resistance. Cisplatin treatment promotes cell cycle progression and cellular senescence through up-regulation of trans-lesion DNA polymerase (TLS) expression and activation of the ATR-Chk1 pathway. Trastuzumab treatment induces resistance in 3D cultures through inhibition of PI3K/AKT and ERK/MAPK pathways, in addition to an increase in stem cells subpopulations.
